Sodium
Mammalia, Comparative Toxicogenomics Database, MeSH D012964

Interactions in context:
- FGF13 protein promotes the reaction [SCN8A protein affects the transport of Sodium] (PMID 15282281)
- SCN8A protein affects the transport of Sodium (PMID 15282281)
